Lrp6 (low density lipoprotein receptor-related protein 6)
Mus musculus, PhosphoSitePlus regulatory sites

Protein type: Membrane protein, integral; Receptor, misc.
UniProt: O88572

Modified sites with a known effect (4):
- S1490 phosphorylation: AILNPPPsPATERSH | function: intracellular localization | process: cell differentiation, inhibited; carcinogenesis, induced; cell growth, induced; transcription, induced; signaling pathway regulation | PMID 24692544; 32139604; 33929542; 36103813
- T1572 phosphorylation: EPVPPPPtPRSQYLS | process: signaling pathway regulation | note: Wnt signaling | PMID 24692544
- S1579 phosphorylation: TPRSQYLsAEENYES | function: receptor internalization, induced; molecular association, regulation | process: carcinogenesis, inhibited; signaling pathway regulation | protein binding: DAB2 (induced); CLTC (induced) | note: Wnt/B-catenin signaling | PMID 22491013
- S1607 phosphorylation: HLYPPPPsPCTDSS_ | process: signaling pathway regulation | note: Wnt signaling | PMID 24692544
